AKT(PKB)-FOXO signaling ( Insulin receptor signaling (D. melanogaster) )

Organism: Homo sapiens
Source: INOH (Pathway Commons 12) MI0034200

Contains the pathways:
- Gene expression by dFOXO ( Insulin receptor signaling (D. melanogaster) )
- Negative regulation of gene expression ( Insulin receptor signaling (D. melanogaster) )

PMID: 16552183, 18226095, 15005655, 18682271

Members (sub-pathways included) (3): IGS_0000040, IGS_0000056, IMR_0003029
Drosophila melanogaster genes: Akt, foxo